Organism: Homo sapiens
Source: UniProt tissue, tissue

Members (10):
AKAIN1, ANO8, CRYM, CTNNA2, CTNNAL1, CX3CR1, JAKMIP1, LGI1, RHOBTB2, ZNF711

Category: Neural tissues